ISCU (iron-sulfur cluster scaffold homolog (E. coli))
Signalling relations curated in SPIKE. Organism: Homo sapiens.

Interacts with: KCNAB2 (IP) [PMID 16713569]; YWHAB (Y2H) [PMID 17145710]; SFN [PMID 15778465]